E5 immune evasion mechanisms
hrHPV E5 oncoprotein: immune evasion and related immunotherapies. Antonio Carlos de Freitas, et al. J Exp Clin Cancer Res. 2017;36:71. PMC5445378, F2

E5 immune evasion mechanisms. E5 induces COX-2 expression through: i) the activation of the epidermal growth factor receptor (EGF-R) signalling pathway and the interaction with the nuclear factor 1 (NF-1), which results in the induction of ii) AP-1 and iii) NF-κB transcription, which has the strongest effect on COX-2 transcription. E5 upregulation of EGF-R expression also leads to an increase of the vascular endothelial growth factor (VEGF), through COX-2 []. Following this, COX-2 and EP4 stimulate PGE2 signalling pathway through a feedback mechanism involving increased levels of cAMP, PKA and CREB (cyclic adenosine monophosphate response element binding protein), binding to the EP4 promoter []. This leads to a rise in the expression of this receptor [, ], which is associated with breast and colon carcinogenesis [, ]. Moreover, E5 impairs MHC I [] and II [] surface cell expression

Automatic matches of the figure's words to Homo sapiens gene names (unchecked): APCS, MT-CO2, EGFR, BAX
